Relations of Homo sapiens AKR1D1 in HumanCyc, through Pathway Commons
Pathway Commons derived these pairs by rule from the database's reactions. Any PMIDs belong to those reactions, and may not test the pair.

AKR1D1 catalyses a step that follows the step catalysed by CH25H [PMID 9852097]; COQ7 [PMID 10501970]; DIO1; DIO2 [PMID 10403186, 11108274, 12586771, 18339710, 18821722]; DIO3 [PMID 7593630, 12586771, 12746313, 18339710, 18821722]; MOCOS; MOCS1; PTGS1 [PMID 1907252]; PTGS2 [PMID 7568157, 12391014, 15753205, 16373578]; SCLY; TYR [PMID 11171088]; TYRP1.
AKR1D1 catalyses a step that precedes the step catalysed by CH25H [PMID 9852097]; COQ7 [PMID 10501970]; CYP8B1; DIO1; DIO2 [PMID 10403186, 11108274, 12586771, 18339710, 18821722]; DIO3 [PMID 7593630, 12586771, 12746313, 18339710, 18821722]; MOCOS; MOCS1; PTGS1 [PMID 1907252]; PTGS2 [PMID 7568157, 12391014, 15753205, 16373578]; SCLY; SRD5A1; SRD5A2; TYR [PMID 11171088]; TYRP1.
AKR1D1 controls consumption of 17,21-dihydroxy-5beta-pregnane-3,11,20-trione; 3-oxo-5beta-steroid; 5beta-cholestan-3-one; 7alpha,12alpha-dihydroxy-5beta-cholestan-3-one; 7alpha-hydroxy-5beta-cholestan-3-one; acceptor.
AKR1D1 controls production of 3-oxo-Delta(4) steroid; 7alpha,12alpha-dihydroxycholest-4-en-3-one; 7alpha-hydroxycholest-4-en-3-one; cholest-4-en-3-one; cortisone; hydrogen donor.